Organism: Homo sapiens
Source: CORUM
Cell line: in vitro
Purification: molecular sieving; ion exchange chromatography
Reference: PMID 2018485

Subunits (1):
- FDPS (farnesyl diphosphate synthase): Farnesyl pyrophosphate synthase; 2 copies

Complex: FDPS homodimer
Farnesyldiphosphate (FPP) synthase, a cytosolic prenyltransferase involved in the synthesis of sterols, catalyses the condensation of isopentenyl diphosphate (IPP) with dimethylallyl diphosphate (DMAPP) and geranyl diphosphate (GPP) to yield FPP. FPP is a precursor for several classes of essential metabolites including sterols, dolichols, carotenoids, ubiquinones and other isoprenylated metabolites.
Functions: cytoplasm; cholesterol biosynthetic process; geranyl diphosphate biosynthetic process; farnesyl diphosphate biosynthetic process
Drugs: Using enzyme inhibition experiments with human farnesyldiphosphate synthase (FDPS), it was shown that ibandronic acid, pamidronic acid, risedronic acid, zoledronic acid, alendronic acid and incadronic acid (YM-175) inhibit the activity of FDPS (PMID: 18327899).
